Reaction class: C1x-C1y:*-O1a:C1x+C1z-C1x+C1z; C1x-C1y:*-O1a:C1x+C2y-C5x+C2y; C1x-C1y:*-O1a:C1y+C1y-C1y+C1z; C1x-C5x:*-O5x:C1x+C1z-C1y+C1z; C1y-C1y:O1a+*-*+O2x:C1x+C2y-C1x+C1z; C1y-C1z:*-O1a:C1x+C1x+C1z-C1x+C1y+C1z; C2a-C1x:*-O2x:C2y-C1z; C2y-C1z:*-O7a:C1y+C1y+C2a-C1y+C1y+C1x
KEGG reaction class RC02059 (atom-type changes at the reaction centre, the different atoms and the matched atoms)

## Pathways
  Diterpenoid biosynthesis (rn00904)
  Metabolic pathways (rn01100)
  Biosynthesis of secondary metabolites (rn01110)
